MCM10: innate immunity interactions
Curated in InnateDB. Organism: Homo sapiens.

- IKBKG interacts with MCM10 (physical association). protein array, PMID 20098747